Regulon: MsmR regulon
Species: Brachybacterium faecium DSM 4810
Database: RegPrecise 3
Biological process: Sugar utilization
Regulator family: LacI
Regulator locus tag: Bfae_17790
Regulog: MsmR - Micrococcineae
Regulator type: Transcription factor
Regulation mode: repressor
Size: 3 genes in 1 operons
Method: comparative genomics reconstruction; positions are relative to the first gene's start codon

Regulated operons:
- thuA-AAur_3255-msmR. Site: GCATCGATTCGAATCGATGC at -47 (score 5.6). Genes: thuA (Bfae_17810): Trehalose utilization protein; AAur_3255 (Bfae_17800): putative dehydrogenase; msmR (Bfae_17790): Multiple sugar utilization transcriptional regulator MsmR, LacI family.
